Pathway figure: Relationships between metabolome, proteome, and genome in metabolic reprogramming of endothelial cells in PH
Paper: Mitochondrial and Metabolic Drivers of Pulmonary Vascular Endothelial Dysfunction in Pulmonary Hypertension. Qiujun Yu, et al. Adv Exp Med Biol. ;967:373-383. PMC5810356, F1

Caption: Relationships between metabolome, proteome, and genome in metabolic reprogramming of endothelial cells in PH. In typical cells under normal oxygen levels, a majority of pyruvate derived from glucose enters the mitochondria where it is oxidized in the TCA cycle to generate ATP to meet the cell’s energy demands. However, in PH endothelial cells, pyruvate is directed away from the mitochondria toward glycolysis in order to create lactate through the action of lactate dehydrogenase (LDH)—a process typically activated by low oxygen exposure. Lactate production in the presence of oxygen is termed “aerobic glycolysis” or the Warburg effect, a phenomenon common in cancer cells. In aerobic glycolysis, excess glucose is diverted through the pentose phosphate shunt (PPS) and serine/glycine biosynthesis pathway to create nucleotides. Fatty acids are critical for new membrane production and are synthesized from citrate in the cytosol by ATP-citrate lyase (ACL) to generate acetyl-CoA. Signals impacting levels of hypoxia inducible factor (HIF) and nuclear factor of activated T cells (NFAT) can increase expression of enzymes such as LDH to promote lactate production, as well as pyruvate dehydrogenase kinase to inhibit the action of pyruvate dehydrogenase and limit entry of pyruvate into TCA cycle. Highly proliferative endothelial cells need to produce excess lipid, nucleotide, and amino acids for the creation of new biomass. There is also increased use of glutamine as another fuel source, which enters the mitochondria and can be used to replenish TCA intermediates or to produce more pyruvate through the action of malic enzyme. Adapted with permission from Science []
